Organism: Homo sapiens

Transport
Gemcitabine: Extracellular Space => Cytoplasm; transporter in Cell Membrane
5'-Deoxy-5-fluorouridine: Extracellular Space => Cytoplasm; Sodium: Extracellular Space => Cytoplasm; transporter in Cell Membrane
Zidovudine: Extracellular Space => Cytoplasm (Active); transporter in Cell Membrane

Function
Sodium-dependent and pyrimidine-selective. Exhibits the transport characteristics of the nucleoside transport system cit or N2 subtype (N2/cit) (selective for pyrimidine nucleosides and adenosine). It also transports the antiviral pyrimidine nucleoside analogs 3'-azido-3'-deoxythymidine (AZT) and 2',3'-dideoxycytidine (ddC). It may be involved in the intestinal absorption and renal handling of pyrimidine nucleoside analogs used to treat acquired immunodeficiency syndrome (AIDS). It has the following selective inhibition: adenosine, thymidine, cytidine, uridine >> guanosine, inosine.

Enzyme or complex: Sodium/nucleoside cotransporter 1 (SLC28A1, UniProt O00337)